Type: protein
Organism: Homo sapiens

Curated causal relations that act on it:
TGFBR2 (TGF-beta receptor type-2) up-regulates the activity of [this protein] by phosphorylation at Ser207 (ENYGRKGsASQVPSQ), Ser225 (SRVPEIIsPTYRPIG).
  Evidence (PMID 29490279; in vitro): Here, we report the role of USP2a in promoting metastasis by facilitating TGF-β-triggered signaling. USP2a interacts with TGFBR1 and TGFBR2 upon TGF-β stimulation and removes K33-linked polyubiquitin chains from Lys502 of TGFBR1, promoting the recruitment of SMAD2/3. Simultaneously, TGFBR2 phosphorylates Ser207/Ser225 of USP2a, leading to the disassociation of SMAD2/3 from TGFBR1.

Regulated entity: USP2
Identifier: O75604
Protein name: Ubiquitin carboxyl-terminal hydrolase 2